# RELA,NFKB1 Complex

Organism: Homo sapiens

## Reactions it takes part in
RELA,NFKB1 Complex => Nuclear factor NF-kappa-B p105 subunit + Transcription factor p65
[RELA,NFKB1 Complex:an acetyl-[acp]] + Histone deacetylase 3 => RELA,NFKB1 Complex
[p300, CREB complex:NFKB1, RELA complex + acetyl] + Histone deacetylase 3 => RELA,NFKB1 Complex

## Regulation
NFKB1,NFKBIA,RELA,Ub Complex with Phosphate activates (+) RELA,NFKB1 Complex
NF-kappa-B inhibitor alpha activates (+) RELA,NFKB1 Complex
p300, CREB complex activates (+) [RELA,NFKB1 Complex:an acetyl-[acp]]
RELA,NFKB1 Complex activates (+) NFKBIA, NFKB1, RELA complex

## Subunits
Transcription factor p65 (RELA, UniProt Q04206). NF-kappa-B is a pleiotropic transcription factor present in almost all cell types and is the endpoint of a series of signal transduction events that are initiated by a vast array of stimuli related to many biological processes such as inflammation, immunity, differentiation, cell growth, tumorigenesis and apoptosis. NF-kappa-B is a homo- or heterodimeric complex formed by the Rel-like domain-containing proteins RELA/p65, RELB, NFKB1/p105, NFKB1/p50, REL and NFKB2/p52 and the heterodimeric p65-p50 complex appears to be most abundant one. The dimers bind at kappa-B sites in the DNA of their target genes and the individual dimers have distinct preferences for different kappa-B sites that they can bind with distinguishable affinity and specificity. Different dimer combinations act as transcriptional activators or repressors, respectively. NF-kappa-B is controlled by various mechanisms of post-translational modification and subcellular compartmentalization as well as by interactions with other cofactors or corepressors. NF-kappa-B complexes are held in the cytoplasm in an inactive state complexed with members of the NF-kappa-B inhibitor (I-kappa-B) family. In a conventional activation pathway, I-kappa-B is phosphorylated by I-kappa-B kinases (IKKs) in response to different activators, subsequently degraded thus liberating the active NF-kappa-B complex which translocates to the nucleus. NF-kappa-B heterodimeric p65-p50 and p65-c-Rel complexes are transcriptional activators. The NF-kappa-B p65-p65 complex appears to be involved in invasin-mediated activation of IL-8 expression. The inhibitory effect of I-kappa-B upon NF-kappa-B the cytoplasm is exerted primarily through the interaction with p65. p65 shows a weak DNA-binding site which could contribute directly to DNA binding in the NF-kappa-B complex. Associates with chromatin at the NF-kappa-B promoter region via association with DDX1. Essential for cytokine gene expression in T-cells (PubMed:15790681).
Nuclear factor NF-kappa-B p105 subunit (NFKB1, UniProt P19838). NF-kappa-B is a pleiotropic transcription factor present in almost all cell types and is the endpoint of a series of signal transduction events that are initiated by a vast array of stimuli related to many biological processes such as inflammation, immunity, differentiation, cell growth, tumorigenesis and apoptosis. NF-kappa-B is a homo- or heterodimeric complex formed by the Rel-like domain-containing proteins RELA/p65, RELB, NFKB1/p105, NFKB1/p50, REL and NFKB2/p52 and the heterodimeric p65-p50 complex appears to be most abundant one. The dimers bind at kappa-B sites in the DNA of their target genes and the individual dimers have distinct preferences for different kappa-B sites that they can bind with distinguishable affinity and specificity. Different dimer combinations act as transcriptional activators or repressors, respectively. NF-kappa-B is controlled by various mechanisms of post-translational modification and subcellular compartmentalization as well as by interactions with other cofactors or corepressors. NF-kappa-B complexes are held in the cytoplasm in an inactive state complexed with members of the NF-kappa-B inhibitor (I-kappa-B) family. In a conventional activation pathway, I-kappa-B is phosphorylated by I-kappa-B kinases (IKKs) in response to different activators, subsequently degraded thus liberating the active NF-kappa-B complex which translocates to the nucleus. NF-kappa-B heterodimeric p65-p50 and RelB-p50 complexes are transcriptional activators. The NF-kappa-B p50-p50 homodimer is a transcriptional repressor, but can act as a transcriptional activator when associated with BCL3. NFKB1 appears to have dual functions such as cytoplasmic retention of attached NF-kappa-B proteins by p105 and generation of p50 by a cotranslational processing. The proteasome-mediated process ensures the production of both p50 and p105 and preserves their independent function, although processing of NFKB1/p105 also appears to occur post-translationally. p50 binds to the kappa-B consensus sequence 5'-GGRNNYYCC-3', located in the enhancer region of genes involved in immune response and acute phase reactions. In a complex with MAP3K8, NFKB1/p105 represses MAP3K8-induced MAPK signaling; active MAP3K8 is released by proteasome-dependent degradation of NFKB1/p105.